# Sucrose + FAD <=> 3-Ketosucrose + FADH2
KEGG reaction R06233

## Equation
Sucrose + FAD <=> 3-Ketosucrose + FADH2

## Compounds
FAD (C00016, C27H33N9O15P2)
FADH2 (C01352, C27H35N9O15P2)

## Enzymes
glucoside 3-dehydrogenase (acceptor) (EC 1.1.99.13)

## Comment
Same as: R00807
